# L-cysteine:[L-cysteinyl-carrier protein] ligase (AMP-forming)
KEGG reaction R12767

## Equation
ATP + L-Cysteine + Peptidyl-carrier protein <=> AMP + Diphosphate + L-Cysteinyl-protein

## Compounds
- ATP (C00002, C10H16N5O13P3)
- Diphosphate (C00013, H4P2O7)
- AMP (C00020, C10H14N5O7P)
- L-Cysteine (C00097, C3H7NO2S)
- Peptidyl-carrier protein (C21097, HSR)
- L-Cysteinyl-protein (C21487, C3H6NOS2R)

## Enzymes
- L-cysteine---[L-cysteinyl-carrier protein] ligase (EC 6.2.1.69)

## Comment
- two-step reaction (see R12765+R12766)

## Cross-references
- RHEA: 61683
